Reaction: propanoate + ATP + CoA = propanoyl-CoA + ADP + phosphate
Mass and charge balanced.

The same reaction in each source database:
- BiGG: ADP C10H12N5O10P2 + Phosphate + Propanoyl-CoA = ATP C10H12N5O13P3 + Coenzyme A + Propionate (n-C3:0)
- KEGG: ATP + Propanoate + CoA <=> ADP + Orthophosphate + Propanoyl-CoA
- MetaCyc: propanoate + coenzyme A + ATP <=> propanoyl-CoA + ADP + phosphate
- Rhea: propanoate + ATP + CoA = propanoyl-CoA + ADP + phosphate
- ModelSEED: ATP + CoA + Propionate = ADP + Phosphate + Propionyl-CoA
- VMH: ATP + Coenzyme A + Propionate => ADP + hydrogenphosphate + Propanoyl-CoA

Names: Acetate-CoA ligase (ADP-forming); propanoate:CoA ligase (ADP-forming); Propionate--CoA ligase (ADP-forming); Propionate thiokinase; Propionate-CoA synthetase (ADP-forming); Propanoate:CoA ligase (ADP-forming); R00920; acetate-CoA ligase (ADP-forming); acetate--CoA ligase (ADP-forming)
EC numbers: 6.2.1.13 (acetate--CoA ligase (ADP-forming))
Source identifiers: BiGG ACCOAL, KEGG R00920, MetaCyc PROPANOATECOA-LIGASE-RXN, Rhea 29843, ModelSEED rxn00669, VMH ACCOAL
MetaNetX MNXR190517
